# Chymotrypsin-like elastase family member 2A (gene CELA2A, UniProt P08217, HMDBP13405); also called Elastase-2A

Organism: Homo sapiens
EC: 3.4.21.71
Specific function: Elastase that enhances insulin signaling and might have a physiologic role in cellular glucose metabolism. Circulates in plasma and reduces platelet hyperactivation, triggers both insulin secretion and degradation, and increases insulin sensitivity.
Domains: Trypsin (PF00089)

## Associated metabolites
Elastin

## Pathways
Pancreatic secretion (map04972); Protein digestion and absorption (map04974)

## Gene Ontology
Biological process: response to insulin stimulus; regulation of insulin secretion; insulin catabolic process; cornification; proteolysis; regulation of platelet aggregation
Cellular component: keratohyalin granule; extracellular space; extracellular region; cytosol
Molecular function: endopeptidase activity; serine-type endopeptidase activity; serine hydrolase activity

## References
PMID 14702039, PMID 15489334, PMID 16710414, PMID 10620133, PMID 3646943, PMID 2834346, PMID 3427074, PMID 2307232, PMID 31358993